MNXR106295: Concentrative Nucleoside Transporter (CNT)

Reaction: Na(+) (MNXM27) [side 1] + 2'-deoxyuridine (MNXM492) [side 1] = Na(+) (MNXM27) [side 2] + 2'-deoxyuridine (MNXM492) [side 2]
Mass and charge balanced. Transport between compartments.
Compounds:
- Na(+) (MNXM27; chebi:29101), Na, charge 1, SMILES [Na+]
- 2'-deoxyuridine (MNXM492; chebi:16450), C9H12N2O5, charge 0, SMILES O=C1C=CN([C@H]2C[C@H](O)[C@@H](CO)O2)C(=O)N1
EC numbers: 2.A.41.2.3

The same reaction in each source database:
- BiGG r2447 (Concentrative Nucleoside Transporter (CNT)): Deoxyuridine [cytosol] + Sodium [cytosol] = Deoxyuridine [extracellular] + Sodium [extracellular]
- VMH r2447: Sodium [extracellular] + Deoxyuridine [extracellular] => Sodium [cytosol] + Deoxyuridine [cytosol]
